# Growth hormone deficiency
KEGG disease H00254
Also called: Pituitary dwarfism
Category: Endocrine and metabolic disease

Growth hormone deficiency, formerly known as Pituitary dwarfism, is a heterogeneous condition characterized by growth retardation with short stature and normal body proportions caused by growth hormone deficiency.

[Genes]
- (IGHD1A/1B/2) GH1 (growth hormone 1)
- (IGHD3) BTK (Bruton tyrosine kinase)
- (IGHD4) GHRHR (growth hormone releasing hormone receptor)
- (CPHD1) POU1F1 (POU class 1 homeobox 1)
- (CPHD2) PROP1 (PROP paired-like homeobox 1)
- (CPHD3) LHX3 (LIM homeobox 3)
- (CPHD4) LHX4 (LIM homeobox 4)
- (CPHD5) HESX1 (HESX homeobox 1)
- (CPHD6) OTX2 (orthodenticle homeobox 2)
- (CPHD7/IGHD5) RNPC3 (RNA binding region (RNP1, RRM) containing 3)
- (CPHD8) ROBO1 (roundabout guidance receptor 1)
- (PD2/GHIP) GHR (growth hormone receptor)
- (PHPX) SOX3 (SRY-box transcription factor 3)
- (GHDP) GHSR (growth hormone secretagogue receptor)

[Pathways]
- B cell receptor signaling pathway (hsa04662)
- Growth hormone synthesis, secretion and action (hsa04935)
- Neuroactive ligand-receptor interaction (hsa04080)

[Networks]
- GHRH-GH-IGF signaling (nt06324)
- TCR/BCR signaling (nt06537)

[Drugs]
- Somatropin
- Somapacitan
- Somatrogon
- Lonapegsomatropin

[Parent group]
- Hypopituitarism

[Subgroups]
- Isolated growth hormone deficiency (IGHD)
- Combined pituitary hormone deficiency (CPHD)
- Laron syndrome (PD2)
- X-linked panhypopituitarism (PHPX)
- Kowarski syndrome
- Growth hormone deficiency, isolated partial (GHDP)
- Growth hormone insensitivity, partial (GHIP)

[Classification]
- Human diseases in ICD-11 classification > 05 Endocrine, nutritional or metabolic diseases > Endocrine diseases > Disorders of the pituitary hormone system > 5A61  Hypofunction or certain other specified disorders of pituitary gland
- Pathway-based classification of diseases > Immune system > nt06537  TCR/BCR signaling
- Pathway-based classification of diseases > Endocrine system > nt06324  GHRH-GH-IGF signaling

[Cross-references]
- ICD-11: 5A61.0 5A61.3
- MeSH: D004393
- OMIM: 615925 604271

[References]
- Perez Jurado LA and Argente J. Molecular basis of familial growth hormone deficiency. Horm Res 42:189-97 (1994) PMID:7868072
- Procter AM et al. The molecular genetics of growth hormone deficiency. Hum Genet 103:255-72 (1998) PMID:9799079
- Hayashi Y et al. Familial isolated growth hormone deficiency: genetics and pathophysiology. Endocr J 49:265-72 (2002) doi:10.1507/endocrj.49.265
- Hernandez LM et al. Isolated growth hormone deficiency. Pituitary 10:351-7 (2007) doi:10.1007/s11102-007-0073-3
- Mullis PE. Genetics of growth hormone deficiency. Endocrinol Metab Clin North Am 36:17-36 (2007) doi:10.1016/j.ecl.2006.11.010
- Berg MA et al. Diverse growth hormone receptor gene mutations in Laron syndrome. Am J Hum Genet 52:998-1005 (1993) PMID:8488849 [GHR]
- Laumonnier F et al. Transcription factor SOX3 is involved in X-linked mental retardation with growth hormone deficiency. Am J Hum Genet 71:1450-5 (2002) PMID:12428212 [SOX3]
- Pantel J et al. Loss of constitutive activity of the growth hormone secretagogue receptor in familial short stature. J Clin Invest 116:760-8 (2006) PMID:16511605 [GHSR]
- Goddard AD et al. Mutations of the growth hormone receptor in children with idiopathic short stature. The Growth Hormone Insensitivity Study Group. N Engl J Med 333:1093-8 (1995) PMID:7565946 [GHIP]
